Organism: Arabidopsis thaliana
Source: iPTMnet
Note: the organism is that of the substrates

Substrates (phosphorylation sites) (2):
- ADF1 (actin depolymerizing factor 1): S6 (UniProt); PMID 23903947
- F2KP (fructose-2,6-bisphosphatase): S220 (UniProt); S303 (UniProt); PMID 14871307

Enzyme: CPK3
